Reaction: NAD+ + H2O + (3S,5S)-3,5-Diaminohexanoate <-> NADH + H+ + NH3 + (S)-5-Amino-3-oxohexanoate (SABIO-RK)

Fusobacterium nucleatum (subsp. nucleatum): L-erythro-3,5-diaminohexanoate dehydrogenase (EC 1.4.1.11), kdd (Q8RHX3). Source: Identification of the last unknown genes in the fermentation pathway of lysine (PMID 17166837).
  H2O + NAD+ + (3S,5S)-3,5-Diaminohexanoate => NH3 + (S)-5-Amino-3-oxohexanoate + NADH + H+; recombinant; 25 °C; Vmax 6.833e-05 ± 3.333e-06 mol s^-1 g^-1, Vmax/Km((3S,5S)-3,5-Diaminohexanoate) 0.02167 ± 0.005 l g^-1 s^-1, concentration(NAD+) 0.03 M, Km((3S,5S)-3,5-Diaminohexanoate) 3.2e-06 ± 4e-07 M
  (3S,5S)-3,5-Diaminohexanoate + NAD+ + H2O => (S)-5-Amino-3-oxohexanoate + NH3 + NADH + H+; recombinant; 25 °C; Vmax 9e-05 ± 3.333e-06 mol s^-1 g^-1, Km(NAD+) 0.0165 ± 0.0009 M, Vmax/Km(NAD+) 0.00545 ± 0.0005333 l g^-1 s^-1, concentration((3S,5S)-3,5-Diaminohexanoate) 0.015 M